Measured equilibrium constants and enthalpies of enzyme-catalysed reactions
L-aspartate(aq) = fumarate(aq) + ammonia(aq)
  Wilkinson J.S.; Williams V.R.; Arch. Biochem. Biophys.; 93 80 (1961). Method: chemical analysis. Buffer: phosphate (0.10 mol dm-3).
  - K' 0.022, T 312.15 K, pH 7, rating B
  - K' 0.01, T 302.15 K, pH 7, rating B
L-aspartate(aq) = fumarate(aq) + ammonia(aq)
  Sekijo C.; Sunahara N.; Iwakumo S.; Hakko To Taisha; 2 139 (1965).
  - K' 0.02, T 310.15 K, rating C
L-aspartate(aq) = fumarate(aq) + ammonia(aq)
  Woolf B.; Biochem. J.; 23 472 (1929). Method: chemical analysis and polarimetry. Buffer: phosphate.
  - K' 0.01, T 310.15 K, pH 7.4, rating B
L-aspartate(aq) = fumarate(aq) + ammonia(aq)
  Williams V.R.; McIntyre R.T.; J. Biol. Chem.; 217 467 (1955). Method: chemical analysis. Buffer: phosphate (0.05 mol dm-3).
  - K' 0.023, T 310.15 K, pH 6.8, rating C
L-aspartate(aq) = fumarate(aq) + ammonia(aq)
  Goldberg R.N.; Gajewski E.; Steckler D.K.; Tewari Y.B.; Biophys. Chem.; 24 13 (1986). Method: HPLC. Buffer: phosphate.
  - K' 0.00471, T 298.25 K, pH 7.37, rating A
  - K' 0.00559, T 304.25 K, pH 7.33, rating A
  - K' 0.00507, T 310.15 K, pH 7.3, rating A
  - K' 0.00669, T 310.25 K, pH 7.29, rating A
  - K' 0.00763, T 316.25 K, pH 7.35, rating A
  - K' 0.00854, T 310.15 K, pH 7.24, rating A
  - K' 0.00331, T 286.15 K, pH 7.43, rating A
  - K' 0.00374, T 292.15 K, pH 7.39, rating A
L-aspartate(aq) = fumarate(aq) + ammonia(aq)
  Goldberg R.N.; Gajewski E.; Steckler D.K.; Tewari Y.B.; Biophys. Chem.; 24 13 (1986). Method: calorimetry. Buffer: phosphate.
  - T 298.15 K, pH 7.27, rating A
  - T 304.15 K, pH 7.28, rating A
  - T 310.15 K, pH 7.3, rating A
  - T 310.15 K, pH 7.32, rating A
  - T 310.15 K, pH 7.28, rating A
  - T 310.15 K, pH 7.27, rating A
L-aspartate(aq) = fumarate(aq) + ammonia(aq)
  Jacobsohn K.P.; Tapadinhas J.; Biochem. Z.; 282 374 (1935). Method: polarimetry and chemical analysis. Buffer: barbital.
  - K' 0.0024, T 278.15 K, pH 7, rating C
  - K' 0.0076, T 310.15 K, pH 7, rating C
L-aspartate(aq) = fumarate(aq) + ammonia(aq)
  Quastel J.H.; Woolf B.; Biochem. J.; 20 545 (1926). Method: chemical analysis. Buffer: phosphate.
  - K' 0.04, T 310.15 K, pH 7.4, rating C
L-aspartate(aq) = fumarate(aq) + ammonia(aq)
  Bada J.L.; Miller S.L.; Biochemistry; 7 3403 (1968). Method: amino acid analysis, Conway diffusion, and UV absorption. Buffer: Hepes Mes Tris and phosphate.
  - K' 0.00215, T 278.05 K, pH 7, rating A
  - K' 0.00307, T 288.45 K, pH 7, rating A
  - K' 0.00511, T 300.55 K, pH 7, rating A
  - K' 0.0071, T 309.45 K, pH 5.7, rating A
  - K' 0.0091, T 309.45 K, pH 7, rating A
  - K' 0.00673, T 309.45 K, pH 7, rating A
  - K' 0.0064, T 309.45 K, pH 7.7, rating A
  - K' 0.0067, T 309.45 K, pH 7, rating A
  - K' 0.0098, T 309.45 K, pH 7, rating A

Thermodynamics of the reactions of aspartate ammonia-lyase (EC 4.3.1.1), NIST TECRDB.